Pathway: N-acetylneuraminate degradation
Organism: Listeria monocytogenes serotype 4b (strain F2365)

Class: Amino-sugar metabolism

Sub-pathway: D-fructose 6-phosphate from N-acetylneuraminate
Step 3 of 5: N-acetylmannosamine-6-phosphate 2-epimerase, gene nanE (LMOf2365_2789), UniProt Q71VW2, EC 5.1.3.9
  an N-acyl-D-mannosamine 6-phosphate => an N-acyl-D-glucosamine 6-phosphate [RHEA:23932]
  aldehydo-N-acetyl-D-mannosamine 6-phosphate => N-acetyl-D-glucosamine 6-phosphate [RHEA:25257]
  Evidence for the pathway: by sequence model
Step 5 of 5: Glucosamine-6-phosphate deaminase, gene nagB (LMOf2365_0977), UniProt Q721K9, EC 3.5.99.6
  alpha-D-glucosamine 6-phosphate + H2O = beta-D-fructose 6-phosphate + NH4(+) [RHEA:12172]
  Function: Catalyzes the reversible isomerization-deamination of glucosamine 6-phosphate (GlcN6P) to form fructose 6-phosphate (Fru6P) and ammonium ion.
  Evidence for the pathway: by sequence model
